A human disease entry

Genes:
  GALE (UDP-galactose-4-epimerase)

Pathways:
  Galactose metabolism (hsa00052)

Networks:
  Galactose degradation (nt06023)

The disease described above: Galactose epimerase deficiency
KEGG disease H02010
Also called: Galactosemia III
Category: Inherited metabolic disorder

Galactose epimerase deficiency is the least understood form of galactosemia. Originally, galactose epimerase deficiency was identified as a biochemical oddity that impacted only red and white blood cells in apparently healthy individuals. This condition was termed "peripheral type" because it impacted only cells in peripheral circulation. Subsequently, rare patients were identified who were severely symptomatic and demonstrated epimerase deficiency in various cell types, and it was termed "generalized type".

Parent group:
  Galactosemia

Classification:
  Human diseases in ICD-11 classification > 05 Endocrine, nutritional or metabolic diseases > Metabolic disorders > Inborn errors of metabolism > 5C51  Inborn errors of carbohydrate metabolism
  Pathway-based classification of diseases > Carbohydrate metabolism > nt06023  Galactose degradation

Cross-references:
  ICD-11: 5C51.4Y
  MeSH: D005693
  OMIM: 230350

References:
  Quimby BB et al. Characterization of two mutations associated with epimerase-deficiency galactosemia, by use of a yeast expression system for human UDP-galactose-4-epimerase. Am J Hum Genet 61:590-8 (1997) PMID:9326324
  McCorvie TJ et al. Altered cofactor binding affects stability and activity of human UDP-galactose 4'-epimerase: implications for type III galactosemia. Biochim Biophys Acta 1822:1516-26 (2012) doi:10.1016/j.bbadis.2012.05.007
